Type: peptide, approved drug

Targets:
1. OT receptor [Oxtr] (agonist, full agonist; pKi 8.7; rat; PMID 12660315)
2. OT receptor [OXTR] (agonist, full agonist; pKi 8.2-9.6; human; PMID 10519430, 7774575, 12660315, 16158071, 7475979, 8955347)
3. V1A receptor [Avpr1a] (agonist, full agonist; pKi 6.1; rat; PMID 7774575)
4. V1A receptor [AVPR1A] (agonist, full agonist; pKi 6.9-8.3; human; PMID 8106369, 9884074, 9334232, 9322919, 9459574, 9264324, 10519430, 12660315)
5. V1B receptor [AVPR1B] (agonist, full agonist; pKi 5.7-7.0; human; PMID 9884074, 9322919, 9459574, 9264324, 16158071)
6. V2 receptor [AVPR2] (agonist, full agonist; pKi 5.4-6.8; human; PMID 9884074, 9322919, 9459574, 9264324, 7774575, 12660315)

Ligand: oxytocin